A compound

Properties
* Formula: C21H24N2O3
* Exact mass: 352.1787
* Mol weight: 352.43

Reactions
* Tabersonine + NADPH + H+ + Oxygen <=> this compound + NADP+ + H2O (R05866)
* this compound <=> Horhammericine (R05867)

Pathways
* Indole alkaloid biosynthesis (map00901)

Classification
* Phytochemical compounds > Alkaloids > Alkaloids derived from tryptophan and anthranilic acid > Indole alkaloids

Name of this compound: Lochnericine
KEGG compound C11676

Cross-references
* PubChem: 13841
* KNApSAcK: C00024457
* NIKKAJI: J7.577I
